# G3UWB6
Organism: Mus musculus

Ligands in cell-cell communication lists:
Agrp (Agouti-related protein): listed by OmniPath ligrecextra; inhibition; PMID 9892020, 20371771
Asip (Agouti-signaling protein): listed by OmniPath ligrecextra; inhibition; PMID 9058374, 20371771
Pomc (Pro-opiomelanocortin): listed by OmniPath ligrecextra; stimulation; PMID 8185570, 12007532, 11785979, 7774675, 9058374, 11606131, 20371771